Pigment biosynthesis in Dickeya dadantii (strain 3937) (Erwinia chrysanthemi (strain 3937))

Class: Pigment biosynthesis

Member: Indigoidine synthase, gene indC (Dda3937_00972), UniProt Q9L391, EC 4.3.3.9
  2 FMN + 2 L-glutamine + 2 ATP + O2 => indigoidine + 2 FMNH2 + 2 AMP + 2 diphosphate + 2 H2O [RHEA:81499] PMID:11790734
  FMN + L-glutamine + ATP => 3-amino-1,5-dihydropyridine-2,6-dione + FMNH2 + AMP + diphosphate [RHEA:81503]
  2 3-amino-1,5-dihydropyridine-2,6-dione + O2 => indigoidine + 2 H2O [RHEA:81507]
  Cofactors: pantetheine 4'-phosphate
  Function: Nonribosomal peptide synthetase involved in the biosynthesis of the blue pigment indigoidine, which is implicated in pathogenicity and protection from oxidative stress (PubMed:11790734). Catalyzes the synthesis of the blue pigment using L-Gln as a substrate (PubMed:11790734). Two glutamine molecules are cyclized and oxidized to form indigoidine (PubMed:11790734).
  Evidence for the pathway: experimental (PMID:11790734)
